Ankrah2021 - Genome scale metabolic model of Drosophila gut microbe Acetobacter tropicalis (BioModels MODEL2002040004): Aminosugar and nucleotide sugar metabolism
Organism: Acetobacter tropicalis
4 reactions and 4 genes.

reaction | equation | compartment | EC | gene rule | PMID
AGDC: N-acetylglucosamine-6-phosphate deacetylase | N-Acetyl-D-glucosamine 6-phosphate + H2O <-> Acetate + D-Glucosamine 6-phosphate | cytoplasm | 3.5.1.25 | AtDm6_1123 | -
G1PTT: Glucose-1-phosphate thymidylyltransferase | dTTP + D-Glucose 1-phosphate + H+ <-> dTDPglucose + Diphosphate | cytoplasm | 2.7.7.24 | AtDm6_3674 | -
TDPGDH: DTDPglucose 4,6-dehydratase | dTDPglucose -> dTDP-4-dehydro-6-deoxy-D-glucose + H2O | cytoplasm | 4.2.1.46 | AtDm6_3675 | -
TDPDRE: DTDP-4-dehydrorhamnose 3,5-epimerase | dTDP-4-dehydro-6-deoxy-D-glucose <-> dTDP-4-dehydro-6-deoxy-L-mannose | cytoplasm | 5.1.3.13 | AtDm6_3673 | -

Genes: AtDm6_1123, AtDm6_3675, AtDm6_3674, AtDm6_3673